bta-miR-2425-5p
Bos taurus, miRTarBase

Content: experimentally tested microRNA to target interactions; genes are those of the organism named

Repressed targets with strong evidence (1):
- ADAMTS1 (ADAM metallopeptidase with thrombospondin type 1 motif 1): Luciferase reporter assay, qRT-PCR; PMID 33963462
